Reaction: Cystyl-Leucyl-Threonine (MNXM744681) [side 1] = Cystyl-Leucyl-Threonine (MNXM744681) [side 2]
Mass and charge balanced. Transport between compartments.
Compounds:
- Cystyl-Leucyl-Threonine (MNXM744681; biggM:cysleuthr), C13H25N3O5S, charge 0, SMILES CC(C)C[C@H](NC(=O)[C@H](N)CS)C(=O)N[C@@H](C(=O)O)[C@@H](C)O

The same reaction in each source database:
- BiGG: Cystyl-Leucyl-Threonine [model boundary] = Cystyl-Leucyl-Threonine [extracellular]

Names: Exchange of CysLeuThr

Source identifiers: BiGG EX_cysleuthr_e
MetaNetX MNXR156735
